MNXR123592: cerotoyl-[acyl-carrier protein] reductase

Reaction: an [acyl carrier protein] domain within a fatty acid synthase + hexacosanoyl-CoA = a cerotoyl-[acp domain within a fatty acid synthase] + CoA
Mass and charge balanced.
EC numbers: 2.3.1.86 (fatty-acyl-CoA synthase system)

The same reaction in each source database:
- MetaCyc RXN1G-536 (cerotoyl-[acyl-carrier protein] reductase): a cerotoyl-[acp domain within a fatty acid synthase] + coenzyme A => cerotoyl-CoA + an [acyl carrier protein] domain within a fatty acid synthase
